Sucrose Metabolism in Methanococcus maripaludis
Subsystem of Richards2016 - Genome-scale metabolic reconstruction of Methanococcus maripaludis (iMR539) (BioModels BIOMD0000001099), a genome-scale metabolic model of Methanococcus maripaludis. It holds 2 reactions and 2 genes.

1. UTP:alpha-D-glucose-1-phosphate uridylyltransferase, EC 2.7.7.9
   UTP + Glucose-1-phosphate ⇌ PPi + UDP-glucose  (cytosol)
   Genes: MMP1091

2. UDPglucose:NAD+ oxidoreductase, EC 1.1.1.22
   H2O + 2 NAD + UDP-glucose ⇌ 3 H+ + 2 NADH + UDPglucuronate  (cytosol)
   Genes: MMP0706